Complex: RHAMM-beta-catenin complex
Species: Homo sapiens
Database: CORUM
Functions: regulation of cell population proliferation
Disease: Fibrosarcoma (PMID:26825774).
Cell line: HT-1080 cell
Purification: coimmunoprecipitation
Reference: PMID 26825774

Subunits (2):
- CTNNB1 (catenin beta 1): Catenin beta-1
- HMMR (hyaluronan mediated motility receptor): Hyaluronan mediated motility receptor
